Pathway figure: Goblet Cells in Intestinal Barrier and Mucosal Immunity
Paper: Role of Goblet Cells in Intestinal Barrier and Mucosal Immunity. Songwei Yang, et al. J Inflamm Res. 2021;14:3171-3183. PMC8286120, F4
Possible Homo sapiens genes, matched automatically to the figure's text: MUC2, APCS, IL25, IL33

Caption: Immune regulation of goblet cell function and mucin production. (1) IL-33 and IL-25 activate ILC2 and Th2 cells during parasite infections, which release Th2 cytokines such as IL-4, IL-5, IL-9, and IL-13. IL-4 and IL-13 can promote goblet cell proliferation through STAT6 signaling. IL-4 and IL-13 also upregulate the expression of TFF3 and MUC2 via STAT6 or MAPK signaling. IL-25 and IL-9 also promoted goblet cell proliferation and mucin expression through IL-13 dependent pathway. IL-33 induces goblet cell differentiation by stimulating ILCs to produce IL-13. (2) Th1 cytokines such as TNF-α, IL-1β and IFN-γ play complex way in regulating mucin biosynthesis, which not only induce, but also inhibit MUC2 expression in different pathophysiological conditions. (3) IL-22 can regulate goblet cell differentiation and induces mucin expression in STAT3 signaling. IL-10 promotes mucin expression by inhibiting protein misfolding and ER stress in goblet cells.
